Operon: amn
Species: Escherichia coli K-12 MG1655
Database: RegulonDB 14.5
Location: 2055061-2056515, forward strand
Promoter sequences: the transcription start is the capital letter

Genes in order:
1. amn (b1982): AMP nucleosidase

Transcription units:
- amn, from promoter amnp1, start -30 from amn, sequence agatcatccgatcttcgccttacacttttgtttcacatttctgtgacatactatcggatgTgcggtaattgtatggaacag; activated by PhoB-phosphorylated. Weak evidence.
